Pathway figure: Three mechanisms and related signaling that underlie Tat-mediated increases in Ca2+ influx/[Ca2+]in and hyper-excitation of mPFC pyramidal neurons
Paper: HIV-1 Tat-Mediated Calcium Dysregulation and Neuronal Dysfunction in Vulnerable Brain Regions. Xiu-Ti Hu. Curr Drug Targets. ;17(1):4-14. PMC4772427, F2

Caption: Three mechanisms and related signaling that underlie Tat-mediated increases in Ca2+ influx/[Ca2+]in and hyper-excitation of mPFC pyramidal neurons. Tat, which is secreted by HIV-infected leukocyte, microglia and astrocytes in the brain, binds to (1) the ligand-gated NMDAR, (2) voltage-gated L-channel, and (3) GPCR-associated TRPC channel in mPFC pyramidal neurons. The NMDAR and L-channels are highly or selectively permeable for Ca2+, while the TRPC channel is a non-selective cation channel that is also permeable for Ca2+. Activity of TRPC channels is mediated by the GPCR/Gi,q/PLC/IP3pathway and intracellular Ca2+ release. Tat abnormally increases Ca2+ influx and Ca2+ release in neurons by acting on the NMDAR, L-channel, and GPCR associated with TRPC channel. Enhanced phosphorylation of NMDAR and the L-channel also increases the Ca2+-conducting activity of the channels. Excessive cytosolic free Ca2+ is toxic; and enduring exposure to Tat (and other HIV-1 proteins and immunoinflammatory molecules) in vivo induces overload of Ca2+ that could disturb mitochondrial activity and other neuronal function, causing oxidative stress, dysregulation, over-excitation-associated injury, and death of neurons. Increased [Ca2+]in may also increase GSK-3β activity and reduce β-catenin activity, rendering the neuron more vulnerable to excitotoxicity. In response to co-exposure of HIV-1 proteins (including Tat) and immunoinflammatory molecules, glutamate output from mPFC pyramidal neurons to the basal ganglia (e.g., the CPu and NAc) and midbrain will be altered. DA-containing neurons in the midbrain project to the dorsal/ventral striatum, which also receives local GABA inputs from the NAc and CPu. Integrated dysregulation and neurotoxicity mediated by HIV-1 proteins (and immunoinflammatory molecules) alter the structure and function of the mPFC, and that may ultimately contribute to HIV-associated neuropathogenesis. Blocking or attenuating excessive Ca2+ influx through these pathways may reduce such toxic effects of Tat; combined interventions at early stages and younger ages may be necessary and critical. Abbrivations: BBB, brain-blood barrier; CPu, caudate-putamen; CSF, cerebrospinal fluid; DA, dopamine; DAG, diacyl-glycerol; ER, endoplasmic reticulum; G, G protein; GABA, γ-aminobutyric acid; GPCR, G protein-coupled receptor; Glut, glutamate; GSK-3β, glycogen synthase kinase 3-beta; HAND, HIV-associated neurocognitive disorders; HIV-1, human immunodeficiency virus type 1; IP3, inosotol-1,4,5-trisphosphate; IP3R, IP3 receptor; L-channel, voltage-gated L-type Ca2+ channel; LRP, low-density lipoprotein receptor-related protein; mPFC, medial prefrontal cortex; NAc, nucleus accumbens; NMDAR, N-methyl-D-aspartate receptor; p, phosphorelation; PLC, phospholipase C; PIP2, phosphatidylinositol (4,5)-bisphosphate; PKA, protein kinase A; TRPC, transient receptor potential canonical channels.
